Organism: Homo sapiens

Ligands in cell-cell communication lists:
- C3 (Complement C3): listed by CellPhoneDB v5, ICELLNET v2; Signaling by Complement; ligand-receptor; Innate immune: Complement; PMID 4062888
- FCER2 (Low affinity immunoglobulin epsilon Fc receptor): listed by CellPhoneDB v5, ICELLNET v2; Signaling by FC receptor; receptor-receptor; Cell adhesion; PMID 7621072, 8745401
- FGA+FGG+FGB: listed by CellPhoneDB v5, ICELLNET v2; Adhesion by Fibribogen; ligand-receptor; ECM interaction; PMID 16601240
- GP1BA (Platelet glycoprotein Ib alpha chain): listed by CellPhoneDB v5, ICELLNET v2; ligand-receptor; Cell adhesion; PMID 14530377, 35922511
- JAM3 (Junctional adhesion molecule C): listed by CellPhoneDB v5, ICELLNET v2; Adhesion by JAM; adhesion-adhesion; Cell adhesion; PMID 16118203, 16093349
- F10 (Coagulation factor X): listed by CellPhoneDB v5; Adhesion by Prothrombin; ligand-receptor
- ICAM1 (Intercellular adhesion molecule 1): listed by CellPhoneDB v5; Adhesion by ICAM; ligand-receptor
- THY1 (Thy-1 membrane glycoprotein): listed by CellPhoneDB v5; Adhesion by antigen THY1; adhesion-adhesion; PMID 15850796
- VCAM1 (Vascular cell adhesion protein 1): listed by ICELLNET v2; Cell adhesion; PMID 6943205

Receptor: ITGB2+ITGAM